Ortholog: intelectin
KEGG ortholog K17527
Symbol: ITLN

## Functional classification
  KEGG Orthology (KO) > Brite Hierarchies > Protein families: signaling and cellular processes > Lectins
  Lectins > Intelectins

## Genes in model organisms
  Homo sapiens (human): ITLN2, ITLN1
  Mus musculus (house mouse): Itln1, Itlnb
  Rattus norvegicus (rat): Itln1
  Danio rerio (zebrafish): itln2, itln3, itln4, si:ch211-194p6.12, si:ch211-194p6.8, zgc:153219, 799640

## References
  Tsuji S et al. Human intelectin is a novel soluble lectin that recognizes galactofuranose in carbohydrate chains of bacterial cell wall. J Biol Chem 276:23456-63 (2001) PMID:11313366
